# hsa-let-7a-3p

Organism: Homo sapiens
Source: miRTarBase
Content: experimentally tested microRNA to target interactions; genes are those of the organism named

Repressed targets with strong evidence (4):
- E2F2 (E2F transcription factor 2): Western blot; PMID 25647078
- APOBEC3A (apolipoprotein B mRNA editing enzyme catalytic subunit 3A): Luciferase reporter assay (site AGUCACUGGAUAAAAUGAGAAUUGUAUAU); PMID 26991540
- CCND1 (cyclin D1): Luciferase reporter assay; PMID 25702703
- CCND2 (cyclin D2): qRT-PCR, Western blot; PMID 26393798

Weak evidence from CLASH, PMID 23622248 (7):
- BTF3 (basic transcription factor 3)
- MIPOL1 (mirror-image polydactyly 1)
- SETD4 (SET domain containing 4)
- TRIM33 (tripartite motif containing 33)
- ARMC8 (armadillo repeat containing 8)
- CS (citrate synthase)
- SENP7 (SUMO specific peptidase 7)

Weak evidence from EMSA, qRT-PCR, PMID 26440890 (1):
- LIN28A (lin-28 RNA binding posttranscriptional regulator A)

Weak evidence from HITS-CLIP, PMID 19536157 (3):
- C1orf52 (chromosome 1 open reading frame 52)
- NDUFAF7 (NADH:ubiquinone oxidoreductase complex assembly factor 7)
- ZNF546 (zinc finger protein 546)

Weak evidence from HITS-CLIP, PMID 23313552 (13):
- ANAPC16 (anaphase promoting complex subunit 16)
- MYOM2 (myomesin 2)
- SFT2D3 (SFT2 domain containing 3)
- ZNF800 (zinc finger protein 800)
- MBNL1 (muscleblind like splicing regulator 1)
- TM4SF1 (transmembrane 4 L six family member 1)
- COPB2 (coat protein complex I subunit beta 2)
- ITGA3 (integrin subunit alpha 3)
- RUFY2 (RUN and FYVE domain containing 2)
- KLF10 (KLF transcription factor 10)
- SEMA4D (semaphorin 4D)
- SPAG9 (sperm associated antigen 9)
- ALDH1A3 (aldehyde dehydrogenase 1 family member A3)

Weak evidence from HITS-CLIP, PMID 23706177 (2):
DIP2A, RS1

Weak evidence from HITS-CLIP, PMID 23824327 (14):
PURA MSH6 POLA2 CD99 USF3 GREM1 BRPF3 GPRIN3 PHKA1 AFAP1 PAPOLG RUVBL2 ZNF585A DUSP6

Weak evidence from HITS-CLIP, PMID 27418678 (2):
CNKSR2 LANCL3

Weak evidence from PAR-CLIP, HITS-CLIP, PMID 21572407 (1):
GABRG1

Weak evidence from PAR-CLIP, PMID 20371350 (16):
RPS16, DLX2, NOLC1, EIF4A2, WNK1, CSTF2, MRPL35, RNF11, KANSL1L, MDM2, ZNF181, GSK3B, TES, TTC33, PGGT1B, HMGB2

Weak evidence from PAR-CLIP, PMID 21572407 (18):
AASDHPPT, ACP1, CDKN1B, DSG2, HBP1, MGAT4C, NCOA7, PCTP, RBM12B, RORA, SIPA1L2, SLC16A14, SLC35A5, SYF2, TOR1AIP2, VEZF1, ZNF136, ZNF264

Weak evidence from PAR-CLIP, PMID 22012620 (9):
- ABCC4 (ATP binding cassette subfamily C member 4 (PEL blood group))
- ALG10B (ALG10 alpha-1,2-glucosyltransferase B)
- BRI3BP (BRI3 binding protein)
- LDLR (low density lipoprotein receptor)
- OCIAD1 (OCIA domain containing 1)
- PPIL3 (peptidylprolyl isomerase like 3)
- PPP1R10 (protein phosphatase 1 regulatory subunit 10)
- TP53INP1 (tumor protein p53 inducible nuclear protein 1)
- ZNF256 (zinc finger protein 256)

Weak evidence from PAR-CLIP, PMID 22100165 (1):
- HAT1 (histone acetyltransferase 1)

Weak evidence from PAR-CLIP, PMID 22291592 (2):
- ACVR2B (activin A receptor type 2B)
- BTG1 (BTG anti-proliferation factor 1)

Weak evidence from PAR-CLIP, PMID 23446348 (15):
ASB11 UBXN2B ZNF652 NRBF2 SENP1 ARID1B KLHL15 WEE1 ADH1B PHF8 CREB1 E2F8 LCOR FZD5 MYADM

Weak evidence from PAR-CLIP, PMID 23592263 (9):
SHOC2, MSMO1, MTFR1, SEC24A, IRF2BP2, SRI, ARAP2, CREBRF, PPIL4

Weak evidence from PAR-CLIP, PMID 24398324 (1):
CREBZF

Weak evidence from PAR-CLIP, PMID 26701625 (3):
- EN1 (engrailed homeobox 1)
- HNRNPU (heterogeneous nuclear ribonucleoprotein U)
- SGMS1 (sphingomyelin synthase 1)

Weak evidence from PAR-CLIP, PMID 27292025 (2):
LUZP1, SMAD2
